Organism: Methanococcoides burtonii (strain DSM 6242 / NBRC 107633 / OCM 468 / ACE-M)

Sub-pathway: UDP from UMP (UMPK route)
Step 1 of 1: Uridylate kinase, gene pyrH (Mbur_1569), UniProt Q12VQ2, EC 2.7.4.22
  UMP + ATP = UDP + ADP [RHEA:24400]
  Regulation: Inhibited by UTP.
  Location: Cytoplasm
  Function: Catalyzes the reversible phosphorylation of UMP to UDP.
  Evidence for the pathway: by sequence model

Sub-pathway: CTP from UDP
Step 2 of 2: CTP synthase, gene pyrG (Mbur_1282), UniProt Q12WH5, EC 6.3.4.2
  UTP + L-glutamine + ATP + H2O = CTP + L-glutamate + ADP + phosphate + 2 H(+) [RHEA:26426]
  L-glutamine + H2O = L-glutamate + NH4(+) [RHEA:15889]
  UTP + NH4(+) + ATP = CTP + ADP + phosphate + 2 H(+) [RHEA:16597]
  Regulation: Allosterically activated by GTP, when glutamine is the substrate; GTP has no effect on the reaction when ammonia is the substrate. The allosteric effector GTP functions by stabilizing the protein conformation that binds the tetrahedral intermediate(s) formed during glutamine hydrolysis. Inhibited by the product CTP, via allosteric rather than competitive inhibition.
  Evidence for the pathway: by sequence model

Pathway: CTP biosynthesis via de novo pathway (pyrimidine metabolism) in Methanococcoides burtonii (strain DSM 6242 / NBRC 107633 / OCM 468 / ACE-M).
